The major pathways leading to apoptosis
Genetic findings in Parkinson's disease and translation into treatment: a leading role for mitochondria?. V Bogaerts, et al. Genes Brain Behav. 2008 Mar;7(2):129-151. PMC2268956, Figure 3

Schematic illustration of the major pathways leading to apoptosis. Apoptosis occurs through two main pathways. These are the death receptor (extrinsic) pathway which originates through the activation of cell-surface death receptors, for example Fas, and the mitochondrial (intrinsic) pathway which originates from mitochondrial release of cytochrome c. A distinct nuclear pathway of apoptosis arises through increased expression of GAPDH and its translocation from the cytoplasm to the nucleus, whereas the JNK signal-transduction pathway is activated in response to different stress stimuli. Bid, Bax and Bak represent pro-apoptotic Bcl-2 family members; Bcl-2 and Bcl-xL are antiapoptotic. Abbreviations: ΔΨm, inner mitochondrial transmembrane potential; AP-1, activating protein-1; Apaf1, apoptotic protease-activating factor 1; dATP, deoxyadenosine 5′-triphosphate; Cyt C, cytochrome c; endoG, endonuclease G; FasL, Fas ligand.

Possible Homo sapiens genes, matched automatically to the figure's text: BAX, BID, ENDOG, HTRA2, APAF1, GAPDH
